# dynein axonemal assembly factor 10
KEGG ortholog K24761
Symbol: WDR92, DNAAF10

## Functional classification
  KEGG Orthology (KO) > Brite Hierarchies > Protein families: signaling and cellular processes > Cilium and associated proteins
  KEGG Orthology (KO) > Brite Hierarchies > Protein families: signaling and cellular processes > Cytoskeleton proteins
  Cilium and associated proteins > Motile cilia and associated proteins > Dynein assembly factors
  Cytoskeleton proteins > Eukaryotic cytoskeleton proteins > Microtubules > Tubulin-binding proteins > Dyneins > Dynein-related proteins

## Genes in model organisms
  Homo sapiens (human): DNAAF10
  Mus musculus (house mouse): Dnaaf10
  Drosophila melanogaster (fruit fly): Wdr92
  Rattus norvegicus (rat): Dnaaf10
  Danio rerio (zebrafish): dnaaf10

## References
  Saeki M et al. Monad, a WD40 repeat protein, promotes apoptosis induced by TNF-alpha. Biochem Biophys Res Commun 342:568-72 (2006) PMID:16487927
